Carboxypeptidase D (gene CPD, UniProt O75976, HMDBP10017, locus 17q11.2); also called Metallocarboxypeptidase D, gp180

Organism: Homo sapiens
Type: enzyme
EC: 3.4.17.22
Location: Membrane; Single-pass type I membrane protein (Potential)
General function: Involved in carboxypeptidase activity
Specific function: Releases C-terminal Arg and Lys from polypeptides
Domains: Peptidase_M14 (PF00246)

Associated metabolites:
Zinc; D-Mannose (PMID 17139284, 17016423, 10592235)

Gene Ontology:
Function: cation binding; serine-type carboxypeptidase activity; carboxypeptidase activity; metallocarboxypeptidase activity; exopeptidase activity; peptidase activity, acting on l-amino acid peptides; peptidase activity; zinc ion binding; transition metal ion binding; hydrolase activity; catalytic activity; binding; metal ion binding; ion binding
Process: macromolecule metabolic process; metabolic process; protein metabolic process; proteolysis

References:
PMID 19159218, PMID 15489334, PMID 18669648, PMID 19690332, PMID 18083107, PMID 12754519, PMID 9714835, PMID 9355738, PMID 9064476, PMID 12643288